Erythromycin + Oxygen <=> Erythromycin E + H2O
KEGG reaction R05519

## Equation
Erythromycin + Oxygen <=> Erythromycin E + H2O

## Compounds
  H2O (C00001, H2O)
  Oxygen (C00007, O2)
  Erythromycin (C01912, C37H67NO13)
  Erythromycin E (C06634, C37H65NO14)

## Substrate-product pairs
  Erythromycin / Erythromycin E (RC01403)

## Pathways
  Biosynthesis of 12-, 14- and 16-membered macrolides (map00522)
  Biosynthesis of secondary metabolites (map01110)
